Diglucosyl-diacylglycerol biosynthesis in Bacillus cereus (strain G9842)

Class: Glycolipid metabolism

Member: Processive diacylglycerol beta-glucosyltransferase, gene ugtP (BCG9842_B4809), UniProt B7IW03, EC 2.4.1.315
  a 1,2-diacyl-3-O-(beta-D-glucopyranosyl)-sn-glycerol + UDP-alpha-D-glucose = a 1,2-diacyl-3-O-(beta-D-Glc-(1->6)-beta-D-Glc)-sn-glycerol + UDP + H(+) [RHEA:39031]
  a 1,2-diacyl-3-O-(beta-D-Glc-(1->6)-beta-D-Glc)-sn-glycerol + UDP-alpha-D-glucose = a 1,2-diacyl-3-O-(beta-D-Glc-(1->6)-beta-D-Glc-(1->6)-beta-D-Glc)-sn-glycerol + UDP + H(+) [RHEA:39027]
  a 1,2-diacyl-sn-glycerol + UDP-alpha-D-glucose = a 1,2-diacyl-3-O-(beta-D-glucopyranosyl)-sn-glycerol + UDP + H(+) [RHEA:17285]
  Location: Cell membrane
  Evidence for the pathway: by sequence model
